chan su
Rattus norvegicus, Comparative Toxicogenomics Database, MeSH C095591

Chan su results in increased expression of protein:
- Drd1, Drd5, Il1b, Il6, Tnf (PMID 27013094)

Chan su results in increased phosphorylation of protein:
- Chuk, Ikbkb, Nfkbia, Rela (PMID 27013094)

Chan su results in decreased expression of protein:
- Bdnf, Ntrk2 (PMID 27013094)

Effects on cell and tissue processes:
- chan su affects dopamine metabolic process, in Brain (PMID 27013094)
- [chan su affects dopamine metabolic process] which results in increased abundance of Dopamine, in Brain (PMID 27013094)
- chan su affects serotonin metabolic process, in Brain (PMID 27013094)
- [chan su affects serotonin metabolic process] which results in decreased abundance of Serotonin, in Brain (PMID 27013094)
